6-methoxypodophyllotoxin biosynthesis

Organisms with evidence: Linum flavum, Linum nodiflorum
Source: MetaCyc

Identifier: PWY-5479
Pathway class: Lignan Biosynthesis
Expected taxonomic range: Spermatophyta
Expected taxonomic range: Spermatophyta
References: PMID 16136333, 15302526, 9615861, 12943762, 11800394, 11330705, 12956064, 12355164, 15818489, 11130663

Summary:
General Background

Podophyllotoxin is an aryltetralin lignan that has been attracted a lot of attention because of its use in anticancer treatments. Podophyllotoxin is highly toxic and for that reason of limited medicinal use, however it is the starting substance that allows the production of semi-synthetic derivatives such as etoposide and teniposide applied in cancer therapy (reviewed in [PMID 15302526]). The mode of action of these drugs is based on interactions with the DNA/topoisomerase II complexes causing DNA double-strand breaks that are followed by cell arrest in the G2-phase [PMID 9615861].

Although podophyllotoxin and congeners are found in various families of higher plants such as Berberidaceae, Polygalaceae, Apiaceae, Linaceae, Labiaceae and Fabaceae the compound does not accumulate to an exploitable level. The only plants that provide useful amounts of podophyllotoxin are Podophyllum emodi (Indian Podophyllum) and Podophyllum peltatum (American Podophyllum) with 4.3 and 0.25% of dry weight, respectively [PMID 15302526].

The chemical synthesis of podophyllotoxin is possible however not economic yet. That is why podophyllotoxin is still preferably isolated from wild growing Podophyllum species. However, the heavy use of these plants in the past has put them on the list of endangered species [Airi97] and alternative ways of establishing cell and organ cultures are now intensively investigated to prevent the depletion of natural resources [PMID 11330705] [Kuhlmann02] [Fuss03].

Other approaches to boost the production of podophyllotoxin by adding synthetic or natural elicitors to the cultures such as coronalon and indanoyl-isoleucine [PMID 16136333] and methyl jasmonate (MeJA) [PMID 15818489] have been of moderate success but have proven useful to elucidate the underlying pathways.

About This Pathway

The biosynthesis of podophyllotoxin is not completely known. Although the late steps in the biosynthesis have been corroborated with enzymatic data the early steps are not well understood. The research of Sakakibara and coworkers [PMID 12956064] points to the lignan yatein as intermediate in the biosynthetic route towards podophyllotoxin and 6-methoxypodophyllotoxin. A synthetic sequence has been proposed that starts with matairesinol and forms yatein in four steps, however, the enzymes catalyzing those reactions remain to be characterized [PMID 12956064]. Nevertheless, the data are supported by the identification of the presumed intermediates in planta (e.g. [Suzuki02a]).

(-)-Matairesinol has been established as direct precursor for podophyllotoxin and yatein was shown to be effectively converted to podophyllotoxin [Broomhead91]. (-)-Matairesinol if formed through a series of reactions that start with the stereospecific coupling of coniferyl alcohol (see matairesinol biosynthesis) however ferulic acid and methylenedioxy-substituted cinnamic acid could also be incorporated into lignans [PMID 12355164].

The first established enzyme involved in the late steps of the formation of podophyllotoxin and dervatives thereof is deoxypodophyllotoxin 6-hydroxylase (DOP6H). The enzyme, a cytochrome P450-dependent monooxygenase, specifically 6-hydroxylated deoxypodophyllotoxin to β-peltatin indicating that the formation of 6-methoxypodophyllotoxin does not proceed via podophyllotoxin [PMID 11800394]. It appears that podophyllotoxin requires a 7-hydroxylase and is also formed from deoxypodophyllotoxin [Van95a] which ascertaines its function as branching compound for the biosynthesis of those two major lignans. However, the expected cytochrome P450 protein remains to be isolated and characterized.

The second enzyme identified in the biosynthetic route is β-peltatin 6-O-methyltransferase (β-pelatatin 6OMT) that has been partially purified from cell-suspension cultures of Linum nodiflorum [PMID 12943762]. The resulting β-peltatin-A methylether is hydroxylated at position 6 to form the corresponding 6-methylpodophyllotoxin. The catalyzing enzyme still remains to be identified.

An alternative pathway has been proposed that involves the formation of 7'-hydroxymatairesinol, which is efficiently metabolized into 5-methoxypodophyllotoxin [PMID 11130663] but the actual enzymes involved in this pathway still need to be identified.

Reaction steps:
1. (-)-yatein + 2-oxoglutarate + oxygen => (-)-deoxypodophyllotoxin + succinate + CO2 + H2O (EC 1.14.20.8; RXN-16344)
   enzyme: (-)-deoxypodophyllotoxin synthase, gene not recorded; cofactors: Fe2+
   enzyme: (-)-deoxypodophyllotoxin synthase [Sinopodophyllum hexandrum], encoded by 2-ODD
2. (-)-deoxypodophyllotoxin + a reduced [NADPH-hemoprotein reductase] + oxygen => β-peltatin + an oxidized [NADPH-hemoprotein reductase] + H2O (EC 1.14.14.-; RXN-8735)
   enzyme: deoxypodophyllotoxin 6-hydroxylase, gene not recorded; inhibited by carbon monoxide
3. S-adenosyl-L-methionine + β-peltatin => H+ + β-peltatin-A methyl ether + S-adenosyl-L-homocysteine (EC 2.1.1.-; RXN-8736)
   enzyme: SAM:β-peltatin 6-O-methyltransferase, gene not recorded; inhibited by β-peltatin
4. β-peltatin-A methyl ether + oxygen + a reduced unknown electron carrier => 6-methoxypodophyllotoxin + H2O + an oxidized unknown electron carrier (EC 1; RXN-8738)
   no enzyme is linked to this step in the database

Genes (1): 2-ODD
